3,3'-Dichlorobenzidine
KEGG compound C19225

Properties
Formula: C12H10Cl2N2
Exact mass: 252.0221
Mol weight: 253.12

Cross-references
CAS: 91-94-1
PubChem: 124489897
